Compound: Acetylspiramycin
KEGG compound C12891
Also called: Spiramycin II

Properties:
* Formula: C45H76N2O15
* Exact mass: 884.5246
* Mol weight: 885.09

Classification:
* Lipids > PK  Polyketides > PK04 Macrolides and lactone polyketides

Comment:
* Same as: D02420

Cross-references:
* CAS: 24916-51-6
* PubChem: 583280
* LIPIDMAPS: LMPK05000002
* NIKKAJI: J209.329D
